Pathway figure: Defining the pathway to insulin-like growth factor system targeting in cancer
Paper: Defining the pathway to insulin-like growth factor system targeting in cancer. Steven A. Rosenzweig, et al. Biochem Pharmacol. ;80(8):1115-1124. PMC2934757, F1a
Candidate Homo sapiens genes, from OCR of the figure and alias matching: IGF1, RAF1, KRAS, HRAS, IGFBP6, IRS2, BRAF, PTBP2, GRB2, IGFBP2, ARAF, IGF2, MAP2K2, PIK3CG, IGFBP3, PIK3CB, MAPK1, IGFBP5, PIK3R3, IGFBP4, IGF1R, NRAS, IGFBP1, SHC3, PIK3CD, SHC1, SOS1, SOS2, MAPK3, SART3, SHC2, IGFBP7, MAP2K1, PIK3CA, AKT3, SHC4, AKT2, AKT1, PIK3R6, PIK3R5, PIK3R4, IGF2R

Caption: (a) IGF System Components. Shown are the ligands, IGF-1/IGF-2, the receptors, IGF-1R, IR-A, IR-B and hybrid IGF-1R:IR-A and IGF-1R:IR-B receptors and IGFBPs. The mAbs and TKIs targeting the IGF-1R is an incomplete list.(1b) Targeting the Tumor Microenvironment IGF System. Within the tumor microenvironment, multiple cell types secrete IGF-1 that diffuses to tumor cells to enhance tumorigenesis. IGFBP inhibition of IGF-1 and IGF-2 is well suited for the tumor microenvironment where multiple sources of IGF-1 exist. Also shown is increased angiogenesis mediated by VEGF downstream of IGF-1R action [, , ].
